ESCO2 (Homo sapiens): relations recorded in Recon X
Pathway Commons derived these pairs by rule from the database's reactions. Any PMIDs belong to those reactions, and may not test the pair.

ESCO2 catalyses a step that follows the step catalysed by ACAA2 [PMID 6361812, 8132483, 14598172, 20195903, 20490924]; ACADM [PMID 6361812, 8132483, 14598172, 20195903, 20490924]; ACSM1 [PMID 3297476, 6361812, 8132483, 11470804, 14598172]; BBOX1 [PMID 6361812, 8132483, 9753662, 14598172]; CPT1A [PMID 44, 3955080, 6361812, 7551818, 7977144, 8132483 and 31 more]; CPT1B [PMID 44, 3955080, 6361812, 7551818, 7977144, 8132483 and 31 more]; CPT1C [PMID 44, 3955080, 6361812, 7551818, 7977144, 8132483 and 31 more]; CPT2 [PMID 44, 3955080, 6361812, 7551818, 7977144, 8132483 and 31 more]; ECHS1 [PMID 6361812, 8132483, 14598172, 20195903, 20490924]; HADH [PMID 6361812, 8132483, 14598172, 20195903, 20490924]; IDH1 [PMID 1735445, 1988962, 2355017, 6361812, 7892212, 8132483 and 1 more]; IDH2 [PMID 1735445, 1988962, 2355017, 6361812, 7892212, 8132483 and 1 more]; SLC22A5 [PMID 6361812, 8132483, 9933568, 12827517, 12883891, 14598172]; SLC25A20 [PMID 6361812, 8132483, 14598172].
ESCO2 catalyses a step that precedes the step catalysed by CPT1A [PMID 6361812, 8132483, 14598172, 18175080, 20591710]; CPT1B [PMID 6361812, 8132483, 14598172, 18175080, 20591710]; CPT1C [PMID 6361812, 8132483, 14598172, 18175080, 20591710]; CPT2 [PMID 6361812, 8132483, 14598172, 18175080, 20591710]; CRAT [PMID 3759988, 6361812, 8132483, 11257506, 14598172]; SLC25A20 [PMID 6361812, 8132483, 14598172]; SPR [PMID 1735445, 1988962, 2355017, 6361812, 7892212, 8132483 and 1 more].
ESCO2 controls transport of the chemical (R)-carnitine [PMID 6361812, 8132483, 14598172]; butyryl-CoA(4-) [PMID 6361812, 8132483, 14598172].